MNXR185591: reaction in the MetaNetX namespace

Reaction: Proteins-with-N-Terminal-L-Glutamate (MNXM744302) = Protein-N-terminal-5-oxo-prolines (MNXM744337) + H2O (WATER)
Mass and charge balanced.
Compounds:
- Proteins-with-N-Terminal-L-Glutamate (MNXM744302; seedM:cpd36829), C7H10N2O4*2, charge 0, SMILES [*]C(=O)[C@H]([*])NC(=O)[C@@H]([NH3+])CCC(=O)[O-]
- Protein-N-terminal-5-oxo-prolines (MNXM744337; seedM:cpd37002), C7H8N2O3*2, charge 0, SMILES [*]C(=O)[C@H]([*])NC(=O)[C@@H]1CCC(=O)N1
- H2O (WATER; mnx:WATER), H2O, charge 0, SMILES [H]O[H]

The same reaction in each source database:
- ModelSEED rxn44194: Proteins-with-N-Terminal-L-Glutamate = H2O + Protein-N-terminal-5-oxo-prolines
